HMGB1: innate immunity interactions
Curated in InnateDB. Organism: Homo sapiens.

- CD24P4 physically interacts with HMGB1 (physical interaction). coimmunoprecipitation, PMID 19264983
- Cleavage reaction involving CMA1 and HMGB1 (protein cleavage; CMA1 as enzyme, HMGB1 as enzyme target). protease assay, PMID 24257755
- Cleavage reaction involving TPSAB1 and HMGB1 (protein cleavage; TPSAB1 as enzyme, HMGB1 as enzyme target). protease assay, PMID 24257755
- Complex of 3 interactors (transcriptional regulation; AFP dna). electrophoretic mobility supershift assay, hepatocyte, hepatoma cell line, PMID 18160415; chromatin immunoprecipitation assay, hepatocyte, hepatoma cell line, PMID 18160415
- HMGB1 interacts with CDK2 (physical association). coimmunoprecipitation, embryonic stem cell line, PMID 21319273; affinity chromatography technology, PMID 21319273
- HMGB1 interacts with HNF1A (physical association). coimmunoprecipitation, hepatocyte, hepatoma cell line, PMID 18160415; affinity chromatography technology, PMID 18160415
- HMGB1 interacts with IL1B (physical association). anti tag coimmunoprecipitation, epithelial cell, breast adenocarcinoma cell line, PMID 18250463
- HMGB1 interacts with KPNA1 (physical association). anti tag coimmunoprecipitation, macrophage, ascites, PMID 17114460
- HMGB1 interacts with TLR9 (physical association). coimmunoprecipitation, epithelial cell, embryonic kidney cell line, PMID 17417641
- HMGB1 physically interacts with AGER (physical interaction). solid phase assay, PMID 19727205
- HMGB1 physically interacts with IL1B (physical interaction). coimmunoprecipitation, PMID 18250463